pantoate ligase / CMP/dCMP kinase
KEGG ortholog K13799
Symbol: panC-cmk
EC: 6.3.2.1, 2.7.4.25

Reactions catalysed:
ATP + CMP <=> ADP + CDP (R00512)
ATP + dCMP <=> ADP + dCDP (R01665)
ATP + (R)-Pantoate + beta-Alanine <=> AMP + Diphosphate + Pantothenate (R02473)

Pathways:
Pyrimidine metabolism (map00240)
beta-Alanine metabolism (map00410)
Pantothenate and CoA biosynthesis (map00770)
Metabolic pathways (map01100)
Biosynthesis of secondary metabolites (map01110)
Nucleotide metabolism (map01232)
Biosynthesis of cofactors (map01240)

Modules:
Pantothenate biosynthesis, valine/L-aspartate => pantothenate (M00119)

Functional classification:
Enzymes > 2. Transferases > 2.7  Transferring phosphorus-containing groups > 2.7.4  Phosphotransferases with a phosphate group as acceptor > 2.7.4.25  (d)CMP kinase
Enzymes > 6. Ligases > 6.3  Forming carbon-nitrogen bonds > 6.3.2  Acid-D-amino-acid ligases (peptide synthases) > 6.3.2.1  pantoate---beta-alanine ligase (AMP-forming)

Genes in model organisms:
Synechocystis sp. PCC 6803: panC_kcy

Cross-references:
COG: COG0414 COG0283
GO: 0004592 0036430 0036431
